Type: small molecule
Organism: Homo sapiens

Targets:
1. [this small molecule] up-regulates the quantity of adenosine (small molecule) as its precursor. PMID 15926889

Regulator: inosine
Identifier: CHEBI:17596